A KEGG ortholog group

## Reactions catalysed
  (2R,3S)-2,3-Dimethylmalate <=> Propanoate + Pyruvate (R01355)

## Pathways
  Nicotinate and nicotinamide metabolism (map00760)
  Microbial metabolism in diverse environments (map01120)

## Functional classification
  Enzymes > 4. Lyases > 4.1  Carbon-carbon lyases > 4.1.3  Oxo-acid-lyases > 4.1.3.32  this ortholog

Name of this ortholog: 2,3-dimethylmalate lyase
KEGG ortholog K20454
Symbol: dml
EC: 4.1.3.32

## Cross-references
  COG: COG2513
  GO: 0047529

## References
  Alhapel A et al. Molecular and functional analysis of nicotinate catabolism in Eubacterium barkeri. Proc Natl Acad Sci U S A 103:12341-6 (2006) doi:10.1073/pnas.0601635103
